Reaction: (4R)-perillyl alcohol (MNXM115390) + a reduced two electron carrier (MNXM36) = (4R)-limonene (MNXM1372147) + Acceptor (MNXM8975) + H2O (WATER)
Not balanced or not checked.
Compounds:
- (4R)-perillyl alcohol (MNXM115390; chebi:145806), C10H16O, charge 0, SMILES C=C(C)[C@H]1CC=C(CO)CC1
- a reduced two electron carrier (MNXM36; metacycM:Donor-H2), H4*, charge 0, SMILES [H][*]([H])([H])[H]
- (4R)-limonene (MNXM1372147; chebi:15382), C10H16, charge 0, SMILES C=C(C)[C@H]1CC=C(C)CC1
- Acceptor (MNXM8975; keggC:C00028)
- H2O (WATER; mnx:WATER), H2O, charge 0, SMILES [H]O[H]

The same reaction in each source database:
- MetaCyc: (4R)-limonene + H2O + an oxidized electron carrier => (R)-perillyl alcohol + a reduced two electron carrier

Names: limonene dehydrogenase
EC numbers: 1.17.99.8 (limonene dehydrogenase)
Source identifiers: MetaCyc RXN-20139
MetaNetX MNXR164612
